EC 2.4.1.11, glycogen(starch) synthase (SABIO-RK enzyme)
Other names: UDP-glucose:glycogen 4-alpha-D-glucosyltransferase; UDP-glucose---glycogen glucosyltransferase; glycogen (starch) synthetase; UDP-glucose-glycogen glucosyltransferase; UDP-glycogen synthase; UDPG-glycogen synthetase; UDPG-glycogen transglucosylase; uridine diphosphoglucose-glycogen glucosyltransferase
Class: Transferases > Glycosyltransferases > Hexosyltransferases

Reactions measured:
- Amylose + UDPglucose <-> UDP + Amylose
- UDPglucose + (1,4-alpha-D-Glucosyl)n <-> UDP + (1,4-alpha-D-Glucosyl)n